ModelSEED biochemistry: compounds

di-trans,poly-cis-decaprenyl diphosphate (cpd29583): formula C50H84O7P2, charge 0, mass 859.157; synonyms di-trans-poly-cis-decaprenyl diphosphate; reaction: di-trans,poly-cis-decaprenyl diphosphate + IPP <=> PPi + 3 H+ + di-trans,poly-cis-undecaprenyl diphosphate (rxn27783)
di-trans,poly-cis-undecaprenyl diphosphate (cpd29584): formula C55H92O7P2, charge 0, mass 927.275; synonyms di-trans-poly-cis-undecaprenyl diphosphate; reaction: di-trans,poly-cis-decaprenyl diphosphate + IPP <=> PPi + 3 H+ + di-trans,poly-cis-undecaprenyl diphosphate (rxn27783)
TAP-GLN (cpd29585): reaction: H2O + TAP-GLN <=> NH3 + TAP-GLU (rxn27755)
TAR-GLN (cpd29588): reaction: H2O + TAR-GLN <=> NH3 + TAR-GLU (rxn27756)
THIS-COSH-MONOMER (cpd29592): reaction: L-Cysteine + THIS-COAMP-MONOMER <=> AMP + L-Alanine + THIS-COSH-MONOMER (rxn29008)
THIS-MONOMER (cpd29593): reaction: ATP + THIS-MONOMER <=> PPi + THIS-COAMP-MONOMER (rxn29007)
TORT-MONOMER (cpd29597): reaction: (CH3)3NO + TORT-MONOMER <=> BOUND-TORT (rxn29016)
TRANS-D2-DECENOYL-ACP (cpd29598): reaction: TRANS-D2-DECENOYL-ACP <=> CIS-DELTA3-DECENOYL-ACP (rxn29017)
TRANS-DELTA3-CIS-DELTA5-DODECENOYL-ACP (cpd29599): 
TRG-GLN (cpd29600): reaction: H2O + TRG-GLN <=> NH3 + TRG-GLU (rxn27757)
TSR-GLN (cpd29604): reaction: H2O + TSR-GLN <=> NH3 + TSR-GLU (rxn27758)
ThiS-CoASH-proteins (cpd29607): 
UDP-N-acetylmuramoyl-L-alanine (cpd29609): formula C23H36N4O20P2, charge 0, mass 750.5
UDP-NAcMur-Peptides (cpd29610): 
UHPA-MONOMER (cpd29611): reaction: PHOSPHO-UHPB + UHPA-MONOMER <=> CPLX0-7754 + UHPB-MONOMER (rxn28761)
UHPC-MONOMER (cpd29613): reaction: beta-D-Glucose 6-phosphate + UHPC-MONOMER <=> GLU-UHPC (rxn29940)
URIDYLYL-PII (cpd29614): reaction: URIDYLYL-PII <=> UMP + [Protein-PII] (rxn29944)
VITAMIN_K_2 (cpd29619): formula C51H72O2, charge 0, mass 717.129; reaction: L-Lactate + VITAMIN_K_2 <=> Pyruvate + Menaquinol 8 (rxn38846)
MK-8 (cpd29620): formula C51H72O2, charge 0, mass 717.129; synonyms MQ; menaquinone; menaquinone-8; vitamin K2; reaction: Formate + H+ + MK-8 <=> CO2 + Menaquinol 8 (rxn27862)
Vernolates (cpd29621): 
Xyloglucan-Xylosyl-Residue (cpd29623): reaction: UDP-xylose + Xyloglucans <=> UDP + Xyloglucan-Xylosyl-Residue (rxn27519)
Xyloglucans (cpd29624): reaction: UDP-xylose + Xyloglucans <=> UDP + Xyloglucan-Xylosyl-Residue (rxn27519)
Xyloglucans-Galactose (cpd29625): reaction: UDP-galactose + Xyloglucans-Xylose <=> UDP + Xyloglucans-Galactose (rxn38478)
(Z)-3-oxooctadec-13-enoyl-ACP (cpd29626): synonyms (Z)-3-oxooctadec-13-enoyl-[acyl-carrier-protein]; Z-3-oxooctadec-13-enoyl-ACP; reaction: Malonyl-acyl-carrierprotein- + Palmitoleoyl-ACPs + (Z)-hexadec-11-enoyl-ACP <=> CO2 + ACP + 3-oxo-cis-vaccenoyl-ACPs + (Z)-3-oxooctadec-13-enoyl-ACP (rxn27506)
(Z)-hexadec-11-enoyl-ACP (cpd29627): synonyms (Z)-hexadec-11-enoyl-[acyl-carrier-protein]; Z-hexadec-11-enoyl-ACP; reaction: Malonyl-acyl-carrierprotein- + Palmitoleoyl-ACPs + (Z)-hexadec-11-enoyl-ACP <=> CO2 + ACP + 3-oxo-cis-vaccenoyl-ACPs + (Z)-3-oxooctadec-13-enoyl-ACP (rxn27506)
a-long-chain-alcohol (cpd29629): reaction: ACYL-COA + a-long-chain-alcohol <=> CoA + Long-Chain-Esters (rxn27508)
a-long-chain-ester (cpd29630): 
a_fatty_acid (cpd29631): 
a_fatty_aldehyde (cpd29632): 
a_glycerophosphodiester (cpd29633): 
a_primary_alcohol (cpd29634): 
a_reduced_quinone (cpd29636): 
a_secondary_alcohol (cpd29637): 
an_acid (cpd29638): reaction: H2O + NAD(P) + an_aldehyde <=> NAD(P)H + an_acid (rxn27701)
an_aldehyde_or_ketone (cpd29640): 
an_alkane (cpd29641): 
apolipoprotein (cpd29642): 
aprimaryalcohol (cpd29643): 
D-ribulose-1,5-P2 (cpd29644): formula C5H12O11P2, charge 0, mass 310.091; synonyms D-ribulose-1,5-bisphosphate; D-ribulose-1,5-diphosphate; ribulose 1,5-bisphosphate
D-sedoheptulose-1,7-P2 (cpd29645): formula C7H16O13P2, charge 0, mass 370.143; synonyms D-sedoheptulose-1,7-bisphosphate; D-sedoheptulose-1,7-diphosphate; SBP; sedoheptulose 1,7-bisphosphate
tRNAglyT (cpd29647): 
tRNAglyU (cpd29648): 
tRNAglyV (cpd29649): 
tRNAglyW (cpd29650): 
tRNAglyX (cpd29651): 
tRNAglyY (cpd29652): 
1D-myo-inositol (1,4,5)-trisphosphate (cpd29653): formula C6H12O15P3, charge 0, mass 417.073; synonyms D-myo-inositol (1,4,5)-trisphosphate; I(1,4,5)P3; Ins(1,4,5)P3; inositol (1,4,5)-trisphosphate
inositol_145-trisphosphate (cpd29654): formula C6H12O15P3, charge 0, mass 417.073
(S)-1-pyrroline-5-carboxylate (cpd29655): formula C5H7NO2, charge 0, mass 113.116; synonyms 1-pyrroline-5-carboxylate; L-1-pyrroline-5-carboxylate; L-delta1-pyrroline-5-carboxylate; delta-1-pyrroline-5-carboxylate; delta-1-pyrroline-5-carboxylic acid; pyrroline 5-carboxylate
l-delta1-pyrroline_5-carboxylate (cpd29656): formula C5H7NO2, charge 0, mass 113.116; reaction: H2O + NAD-P-OR-NOP + l-delta1-pyrroline_5-carboxylate <=> L-Glutamate + H+ + NADH-P-OR-NOP (rxn28900)
L,L-SDAP (cpd29657): formula C11H18N2O7, charge 0, mass 290.272; synonyms N-succinyl-L,L-2,6-diaminopimelate; N-succinyl-L-2,6-diaminoheptanedioate; N-succinyl-LL-2,6-diaminoheptanedioate
rRNAs (cpd29658): reaction: S-Adenosyl-L-methionine + General-rRNA-Substrates + rRNAs <=> S-Adenosyl-homocysteine + N6-Methyladenine-containing-rRNAs (rxn28147)
signal-peptide (cpd29659): synonyms a signal peptide; MetaCyc signal-peptide; reaction: H2O + signal-peptide <=> Peptides-holder (rxn40524)
tRNA-Containing-Guanine (cpd29660): 
tRNA-Containing-Queuine (cpd29661): 
tRNAs-with-N7-methyl-guanine (cpd29662): reaction: S-Adenosyl-L-methionine + tRNA-Holder <=> S-Adenosyl-homocysteine + tRNAs-with-N7-methyl-guanine (rxn38815)
D-isocitrate (cpd29664): formula C6H8O7, charge 0, mass 192.125
1-Acyl-sn-glycero-3-phosphoethanolamine octadec-11-enoyl (cpd29665): formula C23H46NO7P, charge 0; BiGG 1agpe181
ADP-D-glycero-D-manno-heptose (cpd29671): formula C17H25N5O16P2, charge -2; BiGG adphep_DD; reaction: ADP-D-glycero-D-manno-heptose <=> ADP-L-glycero-D-manno-heptose (rxn29988)
D-Glycero-D-manno-heptose 1,7-bisphosphate (cpd29677): formula C7H14O13P2, charge -2; BiGG gmhep17bp; reaction: H2O + D-Glycero-D-manno-heptose 1,7-bisphosphate <=> Phosphate + 2 H+ + D-glycero-alpha-D-manno-Heptose 1-phosphate (rxn30028)
trdox (cpd29682): reaction: NADPH + trdox <=> NADP + H+ + thioredoxin-dithiol (rxn30203)
Phosphatidylglycerophosphate (Ecoli) (cpd29689): formula C8H12O13P2R2, charge -2; BiGG pgp_EC; reaction: Glycerol-3-phosphate + CDP-diacylglycerol <=> CMP + Phosphatidylglycerophosphate (Ecoli) (rxn30221)
(S)-2-Methyl-3-oxopropanoyl-CoA (cpd29701): formula C25H36N7O19P3S, charge -4; reaction: ATP + Propionyl-CoA + H2CO3 <=> ADP + Phosphate + (S)-2-Methyl-3-oxopropanoyl-CoA (rxn30319)
(R)-2-Methyl-3-oxopropanoyl-CoA (cpd29702): formula C25H36N7O19P3S, charge -4; reaction: (R)-2-Methyl-3-oxopropanoyl-CoA <=> H+ + Succinyl-CoA (rxn30316)
L-Ala-?-D-Glu-diaminopimelate (cpd29710): reaction: H2O + L-Ala-?-D-Glu-diaminopimelate <=> meso-2,6-Diaminopimelate + ala-L-glu-D (rxn30494)
Cardiolipin (S. typhimurium) (cpd29712): BiGG clpn2_ST; reaction: 0.04 Phosphatidylglycerol (S. typhimurium) <=> Glycerol + 0.02 Cardiolipin (S. typhimurium) (rxn30468)
Copper +1 (cpd29713): reaction: O2 + 4 H+ + 4 Copper +1 <=> 2 H2O + 4 Cu2+ (rxn30472)
Lipopolysaccharide-O5 (Salmonella) (cpd29715): MetaCyc Lipopolysaccharide-O5-Salmonella; reaction: lipopolysaccharide core in salmonella [inside] + o-antigen Salmonella typhimurium [inside] <=> H+ [inside] + Bactoprenyl diphosphate [outside] + Lipopolysaccharide-O5 (Salmonella) [inside] (rxn30491)
peptidoglycan subunit of Salmonella (cpd29723): BiGG peptido_ST; reaction: GlcNAc-(1->4)-MurNAc-pentapeptide-diphosphoundecaprenol <=> H+ + Bactoprenyl diphosphate + peptidoglycan subunit of Salmonella (rxn30519)
2-Demethylmenaquinone 7 (cpd29732): formula C45H62O2, charge 0; BiGG 2dmmq7
flavin mononucleotide reduced (cpd29733): formula C17H21N4O9P, charge -2; BiGG fmnRD
CPD-1981 (cpd29735): reaction: Cianidanol + Afzelechin <=> CPD-1981 (rxn30795)
CPD-7670 (cpd29737): reaction: Tetrahydrofolate + Trimethylsulfonium <=> 5-Methyltetrahydrofolate + CPD-7670 (rxn30572)
CPD-842 (cpd29739): reaction: CPD-842 + Reduced-cofactors <=> Cl- + trichloromethyl radical + Cofactors (rxn30961)
CPDQT-10 (cpd29740): reaction: Phosphate + CPDQT-9 <=> CPDQT-10 (rxn31058)
Cofactors (cpd29746): reaction: CPD-842 + Reduced-cofactors <=> Cl- + trichloromethyl radical + Cofactors (rxn30961)
Reduced-cofactors (cpd29748): reaction: CPD-842 + Reduced-cofactors <=> Cl- + trichloromethyl radical + Cofactors (rxn30961)
4-Coumaryl alcohol_biomass (cpd29749): reaction: p-Coumaryl alcohol <=> 4-Coumaryl alcohol_biomass (rxn31133)
ATP_biomass (cpd29750): reaction: ATP <=> PPi + ATP_biomass (rxn31142)
Biomass_biomass (cpd29751): 
Biotin_biomass (cpd29752): reaction: BIOT <=> Biotin_biomass (rxn31148)
C15811 (cpd29753): reaction: L-Cysteine + C15811 <=> L-Alanine + C15812 (rxn31336)
C15812 (cpd29754): reaction: L-Cysteine + C15811 <=> L-Alanine + C15812 (rxn31336)
CTP_biomass (cpd29755): reaction: CTP <=> PPi + CTP_biomass (rxn31144)
Cellulose_biomass (cpd29756): reaction: Cellulose <=> Cellulose_biomass (rxn31110)
Chlorophyll a_biomass (cpd29757): reaction: Chlorophyll a <=> Chlorophyll a_biomass (rxn31149)
CoA_biomass (cpd29758): reaction: CoA <=> CoA_biomass (rxn31153)
Coniferyl alcohol_biomass (cpd29759): reaction: Coniferol <=> Coniferyl alcohol_biomass (rxn31134)
D-Xylose_biomass (cpd29760): reaction: Xylose <=> D-Xylose_biomass (rxn31112)
Folate_biomass (cpd29761): reaction: Folate <=> Folate_biomass (rxn31146)
G00014 (cpd29771): reaction: 2 H2O + G00013 <=> 2 D-Mannose + G00014 (rxn31292)
G00038 (cpd29772): reaction: GDP-L-fucose + G00038 <=> GDP + Type IB glycolipid (rxn31302)
G00057 (cpd29773): reaction: GDP-L-fucose + G00057 <=> GDP + Type IIIH glycolipid (rxn31295)
G00073 (cpd29774): reaction: GDP-L-fucose + G00073 <=> GDP + G00074 (rxn31297)
G00074 (cpd29775): reaction: GDP-L-fucose + G00073 <=> GDP + G00074 (rxn31297)
G00079 (cpd29776): reaction: GDP-L-fucose + Monofucosyllactoisooctaosylceramide <=> GDP + G00079 (rxn31299)
G00146 (cpd29779): reaction: Dolichyl phosphate D-mannose + G00145 <=> Dolichyl phosphate + G00146 (rxn31283)
G10596 (cpd29787): reaction: Dolichyl phosphate D-mannose + G10595 <=> Dolichyl phosphate + G10596 (rxn31304)
G10597 (cpd29788): reaction: Dolichyl phosphate D-mannose + G10597 <=> Dolichyl phosphate + G00007 (rxn31305)
G13032 (cpd29791): reaction: H2O + G13032 <=> Galactose + G06780 (rxn31348)
G13038 (cpd29793): reaction: H2O + G13038 <=> N-Acetyl-D-glucosamine + G13039 (rxn31351)
G13039 (cpd29794): reaction: H2O + G13038 <=> N-Acetyl-D-glucosamine + G13039 (rxn31351)
GTP_biomass (cpd29795): reaction: GTP <=> PPi + GTP_biomass (rxn31143)
Glucose_biomass (cpd29796): reaction: alpha-D-Glucose <=> Glucose_biomass (rxn31108)
Hexadecanoic acid_biomass (cpd29798): reaction: Palmitate <=> Hexadecanoic acid_biomass (rxn31137)
Nicotinamide_biomass (cpd29818): reaction: Nicotinamide <=> Nicotinamide_biomass (rxn31152)
R-S-Alanine (cpd29820): reaction: R-S-Alanylglycine <=> Glycine + R-S-Alanine (rxn31267)
Riboflavin_biomass (cpd29821): reaction: Riboflavin <=> Riboflavin_biomass (rxn31147)
Sinapyl alcohol_biomass (cpd29822): reaction: Sinapyl alcohol <=> Sinapyl alcohol_biomass (rxn31135)
Starch_biomass (cpd29823): reaction: Starch [inside] <=> Starch_biomass [outside] (rxn31111)
Sucrose_biomass (cpd29824): reaction: Sucrose <=> Sucrose_biomass (rxn31109)
Thiamin_biomass (cpd29825): reaction: Thiamin <=> Thiamin_biomass (rxn31151)
UTP_biomass (cpd29826): reaction: UTP <=> PPi + UTP_biomass (rxn31145)
Ubiquinone_biomass (cpd29827): reaction: Q <=> Ubiquinone_biomass (rxn31150)
beta-D-Fructose_biomass (cpd29828): reaction: beta-D-Fructose <=> beta-D-Fructose_biomass (rxn31136)
Luteoforol (cpd29829): synonyms cis-3,4-leucopelargonidin:NADP+ 4-oxidoreductase; reaction: NADPH + H+ + Eriodictyol <=> NADP + Luteoforol (rxn31263)
dATP_biomass (cpd29830): reaction: dATP <=> PPi + dATP_biomass (rxn31138)
dCTP_biomass (cpd29831): reaction: dCTP <=> PPi + dCTP_biomass (rxn31140)